TC 8.B: Ribosomally synthesized protein/peptide toxins/agonists that target channels and carriers
============================================================

Many toxins and activators target transporters, particularly ion channels. For example, venomous creatures deploy a wide arsenal of biologically active compounds to capture prey, acting on a vast array of targets (Dutertre and Lewis, 2010). Prey immobilization is achieved by either inhibiting or activating the electrical activity. Venom components belong to a number of compound classes, including small molecular weight compounds, electrolytes, polyamines, neurotransmitters, amino acids, small peptides and high MW proteins. A single type of spider venom contains up to 500 peptides (Bogin, 2006). Small molecule and peptide toxins targetting mammalian sodium channels have been reviewed (Israel et al., 2017, Adv Pharmacol. 2017;79:67-116 [PMID# 28528674]).

8.B.1  The Long (4C-C) Scorpion Toxin (L-ST) Superfamily
8.B.2  The Short Scorpion Toxin (S-ST) Family
8.B.3  The Huwentoxin-1 (Huwentoxin-1) Family
8.B.4  The Conotoxin T (Conotoxin T) Family
8.B.5  The Na+/K+/Ca2+ Channel Targeting Tarantula Huwentoxin (THT) Family
8.B.6  The Ca2+ Channel-targeting Spider Toxin (CST) Family
8.B.7  The Cl- Channel Peptide Inhibitor (GaTx1) Family
8.B.8  The α-KTx15 scorpion toxin (α-KTx15) Family
8.B.9  The Triflin Toxin (Triflin or CRISP) Family
8.B.10  The Psalmotoxin-1 (PcTx1) Family
8.B.11  The Sea Anemone Peptide Toxin (APETx) Family
8.B.12  The Spider Toxin (STx2) Family
8.B.13  The Kunitz-type Serine Protease Inhibitor (HAI) Family
8.B.14  The Sea Anemone Peptide Toxin, Class 1 (BgK) Family
8.B.15  The Sea Anemone Peptide Toxin Class 4 (SHTX) Family
8.B.16  The Maurocalcine (MaCa) Family
8.B.17  The Sea Anemone Peptide Toxin Class III (ShI) Family
8.B.18  The Glucose PTS Inhibitor Dysgalacticin (Dysgalacticin) Family
8.B.19  The Sea Anemone K+ Channel Blocker Toxin, BcsTx3 (BcsTx3) Family
8.B.20  The Australian Scorpion Toxin (Liotoxin) Family
8.B.21  The Spider Insecticidal Neurotoxin Cyrtautoxin (Cyrautoxin) Family
8.B.22  The P-Conotoxin Cystine Knot (P-CCK) Family
8.B.23  The Mambalgin (Mambalgin) Family
8.B.24  The Colicin Immunity Protein (ColIP) Functional Family
8.B.25  The Viral Glycoprotein N (GN; UL49.5) TAP Inhibitor (GN-I) Family
8.B.26  The Scorpion Toxin, Scoloptoxin (Scoloptoxin) Family
8.B.28  The Mu-Conotoxin (Mu-Conotoxin) Family
8.B.30  The Diguetoxin (Diguetoxin) Family
8.B.31  The Shaker-like Peptide Inhibitor, Kappa-actitoxin-Ate1a (Ate1a) Family
8.B.32  The Nicotinic Acetylcholine Receptor-targeting Alpha-Conotoxin (A-Conotoxin) Family
8.B.33  The TRPA1-activating Peptide, Tx Ueg-12-1 (Tx-Ueg) Family
8.B.34  The Sigma-Conotoxin (Sigma-Conotoxin) Family
8.B.35  The Conantokin (Conantokin) Family
8.B.36  The Contulakin Lt (Contulakin Lt) Family
8.B.37  The Conotoxin-Teretoxin (C-T) Family
8.B.38  The Conotoxin J (CTx J) Family
8.B.39  The Conotoxin K (CoTxJ) Family
8.B.40  The Conotoxin Con-ikot-ikot/Conopressin/Conophysin/Conodipine (CCCCC) Family
8.B.41  The Centipede Toxin (RhTx) Family
8.B.42  The Coronavirus Orf6 (CV-Orf6) Family
8.B.43  The Bacteriocin Immunity Protein (BIP) Family
8.B.44  The Centipede Spooky Toxin (Scoloptoxin-15) Family
8.B.45  The Isothiourea Derivative, KB-R7943 (KB-R7943) Family
8.B.46  The Antimicrobial Snakin (ASN) Family
8.B.47  The Saxitoxin (STX) Family
8.B.48  Family 8.B.48
8.B.49  Family 8.B.49
8.B.50  Family 8.B.50